A glycan

## Properties
* Mass: 1219.1
* Composition: (GlcNAc)2 (LFuc)1 (Man)4

Name of this glycan: (GlcNAc)2 (LFuc)1 (Man)4
KEGG glycan G05897

## Cross-references
* CCSD
* GlyTouCan: G79499QH
* JCGGDB: JCGG-STR012013
